Candidate Homo sapiens genes, from OCR of the figure and alias matching: KLHL27, F2, RB1

Caption: Illustrates the TCA cycle, MVA Pathway and downstream of saponins synthesis metabolic pathway. Acetyl-CoA serves as a precursor, part of it enters the TCA cycle to synthesize citrate acid, cis-aconitate acid, isocitrate, fumarate acid, malate acid and other substances to produce ATP. Some of these substances are directed into the MVA pathway to generate mevalonate, IPP and 2,3-Oxidosqualene. 2,3-Oxidosqualene entered the saponin synthesis pathway, and further synthesized ginsenoside Rg1, ginsenoside Rf, ginsenoside Rg3, ginsenoside Rd and ginsenoside Rb1. The red box highlights precursor substances, the yellow box denotes TCA cycle, the blue box represents MVA pathway, and the green box indicates downstream pathway of saponin synthesis. The red font identifies the detected metabolites in the callus of P. notoginseng anther, while the black font denotes the undetected metabolites in the callus of P. notoginseng anther
Paper: The effects of different hormone combinations on the growth of Panax notoginseng anther callus based on metabolome analysis. Saiying Yu, et al. Front Plant Sci. 2024;15(NA). PMC11667561, F7
Pathway figure: Illustrates the TCA cycle, MVA Pathway and downstream of saponins synthesis metabolic pathway
